ADRA1D: innate immunity interactions
Curated in InnateDB. Organism: Homo sapiens.

ADRA1D interacts with ELAVL1 (physical association; ADRA1D rna). anti bait coimmunoprecipitation, epithelial cell, cervical cancer cell line, PMID 19322201
ADRA1D physically interacts with SNTA1 (physical interaction). peptide array, PMID 15123239; unspecified method, PMID 15123239